Bis(4'-chlorophenyl)acetate <=> 2,2-Bis(4'-chlorophenyl)ethanol + H2O
KEGG reaction R05481

## Equation
Bis(4'-chlorophenyl)acetate <=> 2,2-Bis(4'-chlorophenyl)ethanol + H2O

## Compounds
H2O (C00001, H2O)
2,2-Bis(4'-chlorophenyl)ethanol (C06639, C14H12Cl2O)
Bis(4'-chlorophenyl)acetate (C06640, C14H10Cl2O2)

## Substrate-product pairs
2,2-Bis(4'-chlorophenyl)ethanol / Bis(4'-chlorophenyl)acetate (RC00463)
